Organism: Arabidopsis thaliana
Source: AraCyc PMN 17

Reactions in order:
1. L-serine <=> D-serine (EC 5.1.1.10, 5.1.1.18)
   enzyme: serine racemase, encoded by AT4G11640; evidence: PMID 16483618. Note: A cDNA clone was isolated from Arabidopsis thaliana and recombinantly expressed in E.coli. The functional protein encoded was shown to be a serine racemase. Specific activities of racemization of L-serine to D-serine and dehydration of L-serine to pyruvate were demonstrated, indicating that it is a bifunctional enzyme [PMID 16483618]

Genes (1): SR

Pathway name: serine racemization

Identifier: PWY-8140
Pathway class: Other Amino Acid Biosynthesis
References: PMID 20106978

Summary:
L-serine biosynthesis is a major metabolic pathway in many organisms. Its end product, L-serine, is not only used in protein synthesis, but also as a precursor for the biosynthesis of glycine, cysteine, tryptophan, and phospholipids. In addition, it directly or indirectly serves as a source of one-carbon units for the biosynthesis of various compounds. Many organisms from all domain of life are able to convert L-serine to D-serine by racemization. In bacteria racemization usually takes place for the sake of degradation. Some organisms can use D-serine as the sole carbon and nitrogen sources (see D-serine degradation). More recently it has been shown that the ability to utilize and/or detoxify D-serine plays a role in pathogenesis [PMID 12823810, 17088369, 17785472, 19674114]. In other cases racemization evolved as an antibiotic resistance mechanism. Resistance to vancomycin that originated in Enterococcus (collectively called VRE, vancomycin-resistant Enterococcus), but eventually spread to other organisms depends on D-ala-D-ala ligases with altered specificity that incorporate either (R)-lactate or D-serine instead of the second D-alanine. When incorporated into peptidoglycan, these modified peptides do not bind glycopeptide antibiotics [PMID 10209740, 10878136]. D-serine was thought to exist only in bacteria until it was found to serve as a signaling molecule in the vertebrate brain. D-Serine, which is synthesized in neurons by the bifunctional serine racemase/D-serine dehydratase, serves as a neuromodulator by coactivating NMDA receptors, making them able to open if they then also bind glutamate. D-serine is a potent agonist at the glycine site (NR1) of the N-methyl-D-aspartate (NMDA)-type glutamate receptor (NMDAR). For the receptor to open, glutamate and either glycine or D-serine must bind to it [PMID 20106978].
